MNXR202683: reaction in the MetaNetX namespace

Reaction: (9Z)-octadecenoyl-CoA + 3-octadecanoyl-sn-glycerol = 1-(9Z-octadecenoyl)-3-octadecanoyl-sn-glycerol + CoA
Mass and charge balanced.
Compounds:
- (9Z)-octadecenoyl-CoA (MNXM1364155; chebi:57387), C39H64N7O17P3S, charge -4, SMILES CCCCCCCC/C=C\CCCCCCCC(=O)SCCNC(=O)CCNC(=O)[C@H](O)C(C)(C)COP(=O)([O-])OP(=O)([O-])OC[C@H]1O[C@@H](N2C=NC3=C2N=CN=C3N)[C@H](O)[C@@H]1OP(=O)([O-])[O-]
- 3-octadecanoyl-sn-glycerol (MNXM484558; chebi:75553), C21H42O4, charge 0, SMILES CCCCCCCCCCCCCCCCCC(=O)OC[C@H](O)CO
- 1-(9Z-octadecenoyl)-3-octadecanoyl-sn-glycerol (MNXM335348; chebi:197404), C39H74O5, charge 0, SMILES CCCCCCCC/C=C\CCCCCCCC(=O)OC[C@@H](O)COC(=O)CCCCCCCCCCCCCCCCC
- CoA (MNXM727276; chebi:57287), C21H32N7O16P3S, charge -4, SMILES CC(C)(COP(=O)([O-])OP(=O)([O-])OC[C@H]1O[C@@H](N2C=NC3=C2N=CN=C3N)[C@H](O)[C@@H]1OP(=O)([O-])[O-])[C@@H](O)C(=O)NCCC(=O)NCCS

The same reaction in each source database:
- Rhea 77551: 3-octadecanoyl-sn-glycerol + (9Z)-octadecenoyl-CoA = 1-(9Z-octadecenoyl)-3-octadecanoyl-sn-glycerol + CoA
